Zearalenone
Bos taurus, Comparative Toxicogenomics Database, MeSH D015025

Zearalenone results in increased expression of mRNA:
- CXCL8, IL1B, PTGES, TNF (PMID 28966149)

Effects on cell and tissue processes:
- Zearalenone results in increased prostaglandin biosynthetic process, in Oviducts, Epithelial Cells, Cells, Cultured (PMID 28966149)
